beta-D-galactopyranoside, 1-methylethyl (cpd26065) in ModelSEED biochemistry

formula C9H18O6, charge 0, mass 222.0; SMILES CC(C)O[C@@H]1O[C@H](CO)[C@H](O)[C@H](O)[C@H]1O; InChIKey UOEFDXYUEPHESS-QMGXLNLGSA-N

Synonyms: isopropyl beta-D-galactopyranoside

MetaCyc CPD0-1293

Formed in:
- H2O [inside] + ATP [inside] + beta-D-galactopyranoside, 1-methylethyl [outside] => ADP [inside] + Phosphate [inside] + H+ [inside] + beta-D-galactopyranoside, 1-methylethyl [inside] (rxn18440, EC 3.6.3.17)
- beta-D-galactopyranoside, 1-methylethyl [outside] <=> beta-D-galactopyranoside, 1-methylethyl [inside] (rxn29458)
- H+ [outside] + beta-D-galactopyranoside, 1-methylethyl [outside] <=> H+ [inside] + beta-D-galactopyranoside, 1-methylethyl [inside] (rxn29630)